# Xylan(n) + UDP-D-xylose <=> Xylan(n+1) + UDP
KEGG reaction R06083

Equation:
Xylan(n) + UDP-D-xylose <=> Xylan(n+1) + UDP

Enzymes:
  2.4.1.73 lipopolysaccharide glucosyltransferase II (EC 2.4.2.24)

Orthologs:
  1,4-beta-D-xylan synthase (K00770): Arabidopsis CSLD5

Comment:
  Same as: R03928
